An enzyme

[Reaction]
- UDP-alpha-D-galactose + N-acetyl-alpha-D-galactosaminyl-R = UDP + beta-D-galactosyl-(1->3)-N-acetyl-alpha-D-galactosaminyl-R

[Reactions in KEGG]
- UDP-alpha-D-galactose + alpha-D-GalNAc-(1->3)-alpha-D-GalNAc-diphospho-ditrans,octacis-undecaprenol <=> UDP + beta-D-Gal-(1->3)-alpha-D-GalNAc-(1->3)-alpha-D-GalNAc-diphospho-ditrans,octacis-undecaprenol (R10436)
- UDP-D-galactose + Tn antigen <=> UDP + Thomsen-Friedenreich antigen (R05908)

[Substrates]
- UDP-alpha-D-galactose; N-acetyl-alpha-D-galactosaminyl-R

[Products]
- UDP; beta-D-galactosyl-(1->3)-N-acetyl-alpha-D-galactosaminyl-R

[Pathways]
- Mucin type O-glycan biosynthesis (map00512)
- Other types of O-glycan biosynthesis (map00514)
- Metabolic pathways (map01100)

Name of this enzyme: N-acetylgalactosaminide beta-1,3-galactosyltransferase
EC 2.4.1.122
Class: Transferases > Glycosyltransferases > Hexosyltransferases
Systematic name: UDP-alpha-D-galactose:N-acetyl-alpha-D-galactosaminyl-R beta-1,3-galactosyltransferase (configuration-inverting)
Also called: glycoprotein-N-acetylgalactosamine 3-beta-galactosyltransferase; uridine diphosphogalactose-mucin beta-(1->3)-galactosyltransferase; UDP-galactose:glycoprotein-N-acetyl-D-galactosamine 3-beta-D-galactosyltransferase; UDP-Gal:alpha-D-GalNAc-1,3-alpha-D-GalNAc-diphosphoundecaprenol beta-1,3-galactosyltransferase; wbnJ (gene name); wbiP (gene name); C1GALT1 (gene name); UDP-alpha-D-galactose:glycoprotein-N-acetyl-D-galactosamine 3-beta-D-galactosyltransferase

[Comment]
- The eukaryotic enzyme can act on non-reducing O-serine-linked N-acetylgalactosamine residues in mucin glycoproteins, forming the T antigen. The bacterial enzyme, found in some pathogenic strains, is involved in biosynthesis of the O-antigen repeating unit.

[Orthologs]
- O86/O127-antigen biosynthesis beta-1,3-galactosyltransferase (wbnJ, wbiP, K21366)
- glycoprotein-N-acetylgalactosamine 3-beta-galactosyltransferase (C1GALT1, K00731): human C1GALT1

[History]
- EC 2.4.1.122 created 1984 (EC 2.4.1.307 created 2013, incorporated 2016), modified 2016

[References]
- Hesford FJ et al. Identification of the product formed by human erythrocyte galactosyltransferase. Biochim Biophys Acta 659:302-11 (1981) PMID:6789880
- Mendicino J et al. Purification and properties of UDP-gal:N-acetylgalactosaminide mucin: beta 1,3-galactosyltransferase from swine trachea mucosa. J Biol Chem 257:3987-94 (1982) PMID:6801057
- Schachter H et al. Glycosyltransferases involved in elongation of N-glycosidically linked oligosaccharides of the complex or N-acetyllactosamine type. Methods Enzymol 98:98-134 (1983) PMID:6366476
- Ju T et al. Cloning and expression of human core 1 beta1,3-galactosyltransferase. J Biol Chem 277:178-86 (2002) PMID:11677243
- Yi W et al. Characterization of a bacterial beta-1,3-galactosyltransferase with application in the synthesis of tumor-associated T-antigen mimics. Biochemistry 47:1241-8 (2008) PMID:18179256
- Woodward R et al. In vitro bacterial polysaccharide biosynthesis: defining the functions of Wzy and Wzz. Nat Chem Biol 6:418-23 (2010) PMID:20418877
